References for The Holin Hol44 (Hol44) Family (TC 1.E.29)
=========================================================

Goh, S., P.F. Ong, K.P. Song, T.V. Riley, and B.J. Chang. (2007). The complete genome sequence of Clostridium difficile phage phiC2 and comparisons to phiCD119 and inducible prophages of CD630. Microbiology 153: 676-685.
Nascimento, J.G., M.C. Guerreiro-Pereira, S.F. Costa, C. São-José, and M.A. Santos. (2008). Nisin-triggered activity of Lys44, the secreted endolysin from Oenococcus oeni phage fOg44. J. Bacteriol. 190: 457-461.
Oki, M., M. Kakikawa, S. Nakamura, E.T. Yamamura, K. Watanabe, M. Sasamoto, A. Taketo, and K. Kodaira. (1997). Functional and structural features of the holin HOL protein of the Lactobacillus plantarum phage phi gle: analysis in Escherichia coli system. Gene 197: 137-145.